Organism: Mus musculus
Source: PhosphoSitePlus regulatory sites

Modified sites with a known effect (1):
- S39 phosphorylation: KVNASASsLKKKQIW | domain Fascin | function: molecular association, regulation; intracellular localization | process: cell motility, altered; cytoskeletal reorganization; signaling pathway regulation; cell adhesion, inhibited | protein binding: ACTA1 (disrupted); ACTB (disrupted) | PMID 10588651; 16966425; 23884926; 28855604; 30683702

Protein: Fscn1 (fascin actin-bundling protein 1)
Protein type: Actin-binding; Cytoskeletal; Motility/polarity/chemotaxis
UniProt: Q61553
